IMP cyclohydrolase
KEGG ortholog K11176
Symbol: purO
EC: 3.5.4.10

Reactions catalysed
* IMP + H2O <=> 1-(5'-Phosphoribosyl)-5-formamido-4-imidazolecarboxamide (R01127)

Pathways
* Purine metabolism (map00230)
* Metabolic pathways (map01100)
* Biosynthesis of secondary metabolites (map01110)

Modules
* De novo purine biosynthesis, PRPP + glutamine => IMP (M00048)

Functional classification
* Enzymes > 3. Hydrolases > 3.5  Acting on carbon-nitrogen bonds, other than peptide bonds > 3.5.4  In cyclic amidines > 3.5.4.10  IMP cyclohydrolase

Cross-references
* COG: COG3363
* GO: 0003937

References
* Graupner M et al. New class of IMP cyclohydrolases in Methanococcus jannaschii. J Bacteriol 184:1471-3 (2002) doi:10.1128/JB.184.5.1471-1473.2002
